# PLC-gamma-2-Lab-Blnk complex, BCR stimulated
Organism: Mus musculus
Source: CORUM 5.0

Subunits:
- Blnk
- Lat2
- Plcg2